TRNA-queuosine biosynthesis in Bordetella avium (strain 197N)

Class: tRNA modification

Member: NADPH-dependent 7-cyano-7-deazaguanine reductase, gene queF (BAV2453), UniProt Q2KXN2, EC 1.7.1.13
  7-aminomethyl-7-carbaguanine + 2 NADP(+) = 7-cyano-7-carbaguanine + 2 NADPH + 3 H(+) [RHEA:13409]
  Location: Cytoplasm
  Function: Catalyzes the NADPH-dependent reduction of 7-cyano-7-deazaguanine (preQ0) to 7-aminomethyl-7-deazaguanine (preQ1).
  Evidence for the pathway: by sequence model
